Reaction: S-Adenosyl-L-methionine + 24-Dehydropollinstanol <-> Unknown + S-Adenosyl-L-homocysteine (SABIO-RK)

Glycine max: sterol 24-C-methyltransferase (EC 2.1.1.41).
  24-Dehydropollinstanol + S-Adenosyl-L-methionine => Unknown + S-Adenosyl-L-homocysteine; rate law Michaelis-Menten; recombinant; pH 7.5, 35 °C; Vmax 7.1e-12 mol/s, Km(24-Dehydropollinstanol) 4.5e-05 M, concentration(24-Dehydropollinstanol) 5e-06 to 0.0002 M, concentration(S-Adenosyl-L-methionine) 5e-05 M